Organism: Homo sapiens
Source: DisGeNet, disease

Members (4):
ABCB1, COQ2, OPRD1, OPRM1

Category: Hypotension, Orthostatic